# Vinorelbine Action Pathway (New) (SMP0122717, PW124038)

Organism: Homo sapiens
Category: Metabolite Pathway / Drug Action

## Description
Vinorelbine is a semi-synthetic third generation vinca alkaloid used in chemotherapy treatment for cervical, lung, breast, and esophageal cancers. It is differentiated from natural alkaloids by its eight-catharanine ring. Administered intravenously, vinorelbine acts on tumorous cells in the body to suppress their growth. Its main mechanism of action works by binding microtubules that are formed during the M phase of mitosis. This ceases the polymerization of microtubules, effectively pausing the cell at its G2/M phase. The disarray of microtubules induces two proteins; cellular tumor antigen p53 and cyclin-dependent kinase inhibitor p21. The latter protein works to inhibit cyclin-dependent kinases in the cell, which disrupt the phosphorylation of the apoptosis inhibitor Bcl-2. Bcl-2 suppresses apoptosis by regulating the permeability of the mitochondrial membrane but is unable to do so due to interrupted phosphorylation. The former protein, p53, acts on BAK and BAX to enact conformational changes, creating pores in the mitochondrial membrane that allow the exit of cytochrome c. Cytochrome c further activates caspases in the cell, which cleave essential cellular proteins. In this way, p53 and p21 work alongside each other to promote apoptosis and terminate unhealthy cells. Vinorelbine is especially valuable as a drug because it binds specifically to mitotic microtubules, likely decreasing its neurotoxicity.

## Proteins
Tubulin beta chain (TUBB, P07437); Cellular tumor antigen p53 (TP53, P04637); Cyclin-dependent kinase inhibitor 1 (CDKN1A, P38936); Cyclin-dependent kinase 4 (CDK4, P11802); Apoptosis regulator BAX (BAX, Q07812); Bcl-2 homologous antagonist/killer (BAK1, Q16611); Cytochrome c (CYCS, P99999); Apoptotic protease-activating factor 1 (APAF1, O14727); Apoptosis regulator Bcl-2 (BCL2, P10415)

## Compounds and other labels in the diagram
Adenosine diphosphate; Adenosine triphosphate; Apoptosis; Cell Death; Vinorelbine

## References
PMID 24404355, PMID 11368354, PMID 19193868, PMID 23246003, PMID 26637975, PMID 6688039, PMID 4006916, PMID 2946935, PMID 3894933, PMID 8242751, PMID 8242752, PMID 8259214, PMID 7652577, PMID 8528263, PMID 8221695, PMID 1339299, PMID 3523487, PMID 1508712, PMID 7607685, PMID 8358790, PMID 9920818, PMID 7715729